Pathway figure: Pipeline showing how miRNA-mediated subpathway activity profiles were inferred based on gene and miRNA expression and topological weights in a global directed pathway network (GDPN)
Paper: Identification of miRNA-Mediated Subpathways as Prostate Cancer Biomarkers Based on Topological Inference in a Machine Learning Process Using Integrated Gene and miRNA Expression Data. Ziyu Ning, et al. Front Genet. 2021;12:656526. PMC8024646, F1

Caption: Pipeline showing how miRNA-mediated subpathway activity profiles were inferred based on gene and miRNA expression and topological weights in a global directed pathway network (GDPN). The method to identify accurate risk biomarkers of prostate cancer involved five steps: merge pathways and construct network; perform directed random walk; infer miRNA-mediated subpathway activity; select features and evaluate classification method; and obtain risk biomarkers. z(gi) refers to a row-normalized vector of the expression of the ith gene over all samples, while a(miRj) refers to a row-normalized vector of the activity values of the jth miRNA (namely, the jth miRNA-mediated subpathway) over all samples. The middle part of the figure shows how the activity profiles were inferred. The 343 canonical KEGG pathways were merged into the GDPN. There are 39,930 directed edges and 7,159 nodes besides the virtual node in the GDPN. The virtual node is represented as a circle with a dotted line. P0 refers to the matrix of the initial weights of all genes in the GDPN; P∞ refers to the final weights of all genes in the GDPN. To identify the important upstream genes, regarding assessing the direction of edges between genes, a gene was considered important if it influenced more downstream genes. The expression level and topological weights of the genes are integrated into a(miRj).
